Proposed mechanism for VEGFA165 induced tumour growth
Stromal interaction essential for vascular endothelial growth factor A-induced tumour growth via transforming growth factor-β signalling. A C Weidenaar, et al. Br J Cancer. 2011 Dec 6;105(12):1856-1863. PMC3251883, Figure 4

Proposed mechanism for VEGFA165 induced tumour growth. VEGFA production from the (human) tumour cells results in an increased fraction of host-derived stromal and endothelial cells. These (mouse) host-derived supportive cells produce a variety of cytokines that act on the (human) tumour cells. As a result, genes involved in the TGF-β signalling pathway are differentially expressed, inducing the inhibition of TGF-β signalling. This, in turn, results in decreased cell cycle arrest, which may explain the increased growth of VEGFA overexpression in tumour. The colours represent higher expressed (green) and lower expressed (red) genes or cytokines within the VEGFA165 tumours; stimulatory effect; indirect stimulatory effect; --∣ inhibitory effect; - - > translocation.

Text mining of the figure suggests these Homo sapiens genes: CXCL9, TIMP1, IL7, IFNG, VEGFA, IL7R, SOS2, SOS1, SMAD5, SMAD3, SMAD7, SMAD4, TF, CREBZF, IRF7, RUNX1
